EC 3.4.25.1: proteasome endopeptidase complex (BRENDA) (part 7 of 8)
Reaction: cleavage of peptide bonds with very broad specificity

Protein in Manduca sexta: hawkmoth [Haire 1995]
Reaction and mechanism in Manduca sexta: cleavage of peptide bonds with very broad specificity (trypsin-like, chymotrypsin-like activities, peptidylglutamyl peptide hydrolase and branched-chain amino acid preferring and caseinolytic activities) [Haire 1995]
Substrates and products in Manduca sexta: benzyloxycarbonyl-Gly-Gly-Arg-beta-naphthylamide + H2O -> ? [Haire 1995]; benzyloxycarbonyl-Gly-Gly-Leu-p-nitroanilide + H2O -> ? [Haire 1995]; benzyloxycarbonyl-Gly-Pro-Ala-Gly-Gly-p-aminobenzoate + aminopeptidase-N + H2O -> ? [Haire 1995]; benzyloxycarbonyl-Gly-Pro-Ala-Leu-Ala-p-aminobenzoate + aminopeptidase-N + H2O -> ? [Haire 1995]; benzyloxycarbonyl-Leu-Leu-Glu-beta-naphthylamide + H2O -> ? [Haire 1995]
Cofactors in Manduca sexta: ATP (stimulates the caseinolytic activity) [Haire 1995]
Activators (+) in Manduca sexta: SDS (stimulates peptidylglutamyl peptide hydrolase, branched-chain amino acid preferring and caseinolytic activities) [Haire 1995]
Inhibitors (-) in Manduca sexta: 3,4-dichloroisocoumarin [Haire 1995]; ATP (inhibits trypsin-like, peptidylglutamyl peptide hydrolase, and branched-chain amino acid preferring activities) [Haire 1995]; leupeptin (inhibits trypsin-like activity) [Haire 1995]; Mg2+ (inhibits trypsin like activity) [Haire 1995]; N-ethylmaleimide (inhibits trypsin-like and chymotrypsin-like activities) [Haire 1995]; SDS (inhibits trypsin-like and chymotrypsin-like activities) [Haire 1995]
Specific activity in Manduca sexta: 0.016 µmol/min/mg [Haire 1995]
Source tissue in Manduca sexta: integument [Haire 1995]; intersegmental muscle [Haire 1995]; larva [Haire 1995]; ovary [Haire 1995]

Protein in Spinacia oleracea: spinach [Fujinami 1994, Ozaki 1992, Coux 1996, Ito 1997]
Reaction and mechanism in Spinacia oleracea: cleavage of peptide bonds with very broad specificity (ATPase activity, chymotrypsin-like activity, trypsin-like activity) [Fujinami 1994]; cleavage of peptide bonds with very broad specificity (Staphylococcus aureus V8 protease like activity) [Ozaki 1992]
Substrates and products in Spinacia oleracea: succinyl-Leu-Leu-Val-Tyr-7-amido-4-methylcoumarin + H2O -> ? [Fujinami 1994, Ozaki 1992]
Activators (+) in Spinacia oleracea: poly-L-lysine (stimulates chymotrypsin-, trypsin- and Staphylococcus aureus V8-like activities) [Ozaki 1992]; SDS (stimulates chymotrypsin-like activity and Staphylococcus aureus V8 like activity) [Ozaki 1992]
Inhibitors (-) in Spinacia oleracea: chymostatin (inhibits chymotrypsin-like activity) [Ozaki 1992]; leupeptin (inhibits trypsin-like activity) [Ozaki 1992]; N-ethylmaleimide [Ozaki 1992]; phenylmethylsulfonyl fluoride (inhibits trypsin-like activity) [Ozaki 1992]; SDS (inhibits trypsin-like activity) [Ozaki 1992]
Specific activity in Spinacia oleracea: 0.022 µmol/min/mg [Ozaki 1992]
Source tissue in Spinacia oleracea: leaf [Fujinami 1994, Ozaki 1992]; perisperm (after germination, northern blot analysis) [Ito 1997]; seed [Ito 1997]
Subunits in Spinacia oleracea: multiple subunits from 23000-115000, SDS-PAGE [Fujinami 1994]; multiple subunits from 21000-32000, SDS-PAGE [Ozaki 1992]
Molecular weight in Spinacia oleracea: 850000 Da (gel filtration) [Ozaki 1992]
pH optimum in Spinacia oleracea: 8.5 (chymotrypsin-like activity) [Ozaki 1992]; 9 (Staphylococcus aureus V8 like activity) [Ozaki 1992]

Protein in Candida albicans: studied in [Fernandez Murray 2000]
Substrates and products in Candida albicans: benzyloxycarbonyl-GGL-4-nitroanilide + H2O -> ? (chymotrypsin-like activity) [Fernandez Murray 2000]; benzyloxycarbonyl-GGR-2-naphthylamide + H2O -> ? (trypsin-like activity) [Fernandez Murray 2000]; benzyloxycarbonyl-LLE-2-naphthylamide + H2O -> ? (peptidyl-glutamyl-peptide-hydrolyzing activity) [Fernandez Murray 2000]; casein + H2O -> ? [Fernandez Murray 2000]
Activators (+) in Candida albicans: chymostatin (0.05 mg/ml, activation to 170% of the original activity, peptidyl-glutamyl-peptide-hydrolyzing activity, hydrolysis of benzyloxycarbonyl-LLE-2-naphthylamide) [Fernandez Murray 2000]; leupeptin (0.05 mg/ml, activation to 125% of the original activity, peptidyl-glutamyl-peptide-hydrolyzing activity, hydrolysis of benzyloxycarbonyl-LLE-2-naphthylamide) [Fernandez Murray 2000]; polylysine (stimulates caseinolytic activity) [Fernandez Murray 2000]; SDS (stimulates chymotrypsin-like activity, hydrolysis of benzyloxycarbonyl-GGL-4-nitroanilide and peptidyl-glutamyl-peptide-hydrolyzing activity, hydrolysis of benzyloxycarbonyl-LLE-2-naphthylamide) [Fernandez Murray 2000]
Inhibitors (-) in Candida albicans: benzyloxycarbonyl-IE-(Ot-Bu)-AL aldehyde (0.002 mg/ml, 75% inhibition of chymotrypsin-like activity, hydrolysis of benzyloxycarbonyl-GGL-4-nitroanilide. 0.002 mM, 8% inhibition of peptidyl-glutamyl-peptide-hydrolyzing activity, hydrolysis of benzyloxycarbonyl-LLE-2-naphthylamide) [Fernandez Murray 2000]; benzyloxycarbonyl-LLL aldehyde (0.001 mg/ml, 69% inhibition of chymotrypsin-like activity, hydrolysis of benzyloxycarbonyl-GGL-4-nitroanilide) [Fernandez Murray 2000]; chymostatin (0.05 mg/ml, 98% inhibition of chymotrypsin-like activity, hydrolysis of benzyloxycarbonyl-GGL-4-nitroanilide. 0.05 mg/ml, 15% inhibition of trypsin-like activity, hydrolysis of benzyloxycarbonyl-GGR-2-naphthylamide) [Fernandez Murray 2000]; leupeptin (0.05 mg/ml, 25% inhibition of chymotrypsin-like activity, hydrolysis of benzyloxycarbonyl-GGL-4-nitroanilide. 0.05 mg/ml, 88% inhibition of trypsin-like activity, hydrolysis of benzyloxycarbonyl-GGR-2-naphthylamide) [Fernandez Murray 2000]; SDS (trypsin-like activity, hydrolysis of benzyloxycarbonyl-GGR-2-naphthylamide) [Fernandez Murray 2000]
Specific activity in Candida albicans: 0.228 µmol/min/mg [Fernandez Murray 2000]
Subunits in Candida albicans: thre proteasomal subunits are identified as alpha6/Pre5, alpha3/Y13 and alpha5/Pup2 by internal sequencing of tryptic fragments. A fourth subunit is identified as alpha7/Prs1 by immunorecognition with a monoclonal antibody specific for C8 [Fernandez Murray 2000]
Molecular weight in Candida albicans: 64000 Da (gel filtration) [Fernandez Murray 2000]
pH optimum in Candida albicans: 7.8-8.5 (chymotrypsin-like activity, hydrolysis of benzyloxycarbonyl-GGL-4-nitroanilide and peptidyl-glutamyl-peptide-hydrolyzing activity, hydrolysis of benzyloxycarbonyl-LLE-2-naphthylamide) [Fernandez Murray 2000]; 9 (trypsin-like activity, hydrolysis of benzyloxycarbonyl-GGR-2-naphthylamide) [Fernandez Murray 2000]
Names used in Candida albicans: 20S proteasome [Fernandez Murray 2000]

Protein in Allium sativum: studied in [Malik 2004]
Substrates and products in Allium sativum: methyl-casein + H2O -> ? [Malik 2004]
Inhibitors (-) in Allium sativum: antipain (0.0133 mg/ml, 74.04% inhibition) [Malik 2004]; Aprotinin (0.0133 mg/ml, 53.62% inhibition) [Malik 2004]; cystatin (0.0133 mg/mL 46.38% inhibition) [Malik 2004]; E-64 (0.0133 mg/ml, 71.15% inhibition) [Malik 2004]; iodoacetic acid (1.0 mM, 54.04 mM inhibition) [Malik 2004]; leupeptin (0.0133 mg/ml, 53.19% inhibition) [Malik 2004]; N-ethylmaleimide (1.0 mM, 31.91% inhibition) [Malik 2004]; p-chloromercuribenzoic acid (0.1 mM, 6.4% inhibition) [Malik 2004]; pepstatin (0.0133 mg/ml 76.09% inhibition) [Malik 2004]; phenylmethylsulfonyl fluoride (0.1 mM, 75.36% inhibition) [Malik 2004]; TLCK (0.133 mg/ml, 79.57% inhibition) [Malik 2004]
Specific activity in Allium sativum: 0.0077 µmol/min/mg [Malik 2004]
Source tissue in Allium sativum: clove [Malik 2004]
Cloning in Allium sativum: cloning of the alpha-type subunit of the 20S catalytic core [Malik 2004]
Names used in Allium sativum: 26S proteasome [Malik 2004]

Protein in Methanocaldococcus jannaschii: studied in [Frankenberg 2001, Kim 2011]
Substrates and products in Methanocaldococcus jannaschii: benzyloxycarbonyl-Ala-Ala-Leu-4-nitroanilide + H2O -> ? [Frankenberg 2001]
Cofactors in Methanocaldococcus jannaschii: ATP (dependent on) [Kim 2011]
Function in Methanocaldococcus jannaschii: structures of the 26S proteasome, e.g. the 19S subunits of 26S proteasome, including proteasomal ATPases, ubiquitin receptors, deubiquitinating enzymes and subunits that contain PCI domain, or the molecular structures of the barrel-shaped 20S protease core particle, 20S CP, detailed overview [Kim 2011]; physiological function (the 26S proteasome plays an essential role in the process of ATP-dependent protein degradation. The 26S proteasome is also involved in many non-proteolytic cellular activities, which are often mediated by subunits in its 19S regulatory complex. Unlike the entire 26S proteasome, the 20S CP performs a relative simple protease function and is biochemically very stable) [Kim 2011]
Subunits in Methanocaldococcus jannaschii: three-dimensional structures of the 26S proteasome, e.g. the 19S subunits of 26S proteasome, including proteasomal ATPases, ubiquitin receptors, deubiquitinating enzymes and subunits that contain PCI domain, or the molecular structures of the barrel-shaped 20S protease core particle, detailed overview. Simple assembly process of the 20S proteasome. The 20S proteasome shows a hollow barrel-shaped structure with C2 symmetry composed of four stacked rings: two inner beta rings and two outer alpha rings. The archaeal alpha and beta rings are each composed of seven identical subunits, thus the archaeal 20S CP has true D7-symmetry [Kim 2011]
Temperature optimum in Methanocaldococcus jannaschii: 95 °C (recombinant enzyme) [Frankenberg 2001]; 119 °C (wild-type enzyme) [Frankenberg 2001]
Temperature range in Methanocaldococcus jannaschii: 80-100 °C (80°C: about 60% of maximal activity, 100°C: about 45% of maximal activity, recombinant enzyme, hydrolysis of benzyloxycarbonyl-Ala-Ala-Leu-4-nitroanilide) [Frankenberg 2001]; 100-130 °C (100°C: about 40% of maximal activity, 130°C: about 20% of maximal activity, wild-type enzyme, hydrolysis of benzyloxycarbonyl-Ala-Ala-Leu-4-nitroanilide) [Frankenberg 2001]
Crystal structure in Methanocaldococcus jannaschii: purified 20S protease core, X-ray diffraction structure determination and analysis [Kim 2011]
Renaturation in Methanocaldococcus jannaschii: denaturation of the proteasome by 4 M urea followed by high-temperature dialysis. The wild-type temperature optimum is restored, but only if proteasome subunits are denatured and refolded prior to assembly [Frankenberg 2001]
Names used in Methanocaldococcus jannaschii: 20S proteasome [Frankenberg 2001]; 20S CP [Kim 2011]; 20S protease core [Kim 2011]

Protein in Rhodococcus sp.: studied in [Tamura 1995, Coux 1996, Gerards 1998]
Reaction and mechanism in Rhodococcus sp.: cleavage of peptide bonds with very broad specificity (chymotrypsin-like activity) [Tamura 1995]
Substrates and products in Rhodococcus sp.: benzyloxycarbonyl-Gly-Gly-Leu-7-amido-4-methylcoumarin + H2O -> ? [Tamura 1995]; succinyl-Ala-Ala-Phe-7-amido-4-methylcoumarin + H2O -> ? [Tamura 1995]; succinyl-Leu-Leu-Val-Tyr-7-amido-4-methylcoumarin + H2O -> ? [Tamura 1995]
Specific activity in Rhodococcus sp.: 0.09 µmol/min/mg [Tamura 1995]
Subunits in Rhodococcus sp.: x * 31000, x * 29000, x * 25000, x * 24000, tricine-SDS-PAGE [Tamura 1995]
Molecular weight in Rhodococcus sp.: 24000 Da (x * 31000, x * 29000, x * 25000, x * 24000, tricine-SDS-PAGE) [Tamura 1995]; 25000 Da (x * 31000, x * 29000, x * 25000, x * 24000, tricine-SDS-PAGE) [Tamura 1995]; 29000 Da (x * 31000, x * 29000, x * 25000, x * 24000, tricine-SDS-PAGE) [Tamura 1995]; 31000 Da (x * 31000, x * 29000, x * 25000, x * 24000, tricine-SDS-PAGE) [Tamura 1995]; 690000 Da (gel filtration) [Tamura 1995]
Purification in Rhodococcus sp.: 20S proteasome complex [Tamura 1995]

Protein in Chionodraco hamatus: A0A286S218, A0A286S1Z7, A0A286S200 (A0A286S218 i.e. subunit Psmb1, A0A286S1Z7 i.e. subunit Psmb2, A0A286S200 i.e. subunit Psmb5) [Gogliettino 2017]
Substrates and products in Chionodraco hamatus: succinyl-Leu-Leu-Val-Tyr-7-amido-4-methylcoumarin + H2O -> succinyl-Leu-Leu-Val-Tyr + 7-amino-4-methylcoumarin [Gogliettino 2017]
Inhibitors (-) in Chionodraco hamatus: H2O2 (stable until 0.04 mM) [Gogliettino 2017]
Source tissue in Chionodraco hamatus: erythrocyte [Gogliettino 2017]
Molecular weight in Chionodraco hamatus: 2000000 Da (gel filtration) [Gogliettino 2017]
pH optimum in Chionodraco hamatus: 7 (post-glutamate peptide hydrolase activity) [Gogliettino 2017]; 7.5 (trypsin-like activity) [Gogliettino 2017]; 8 (chymotrypsin-like activity) [Gogliettino 2017]
Temperature optimum in Chionodraco hamatus: 37 °C (post-glutamate peptide hydrolase activity) [Gogliettino 2017]; 45 °C (trypsin-like activity) [Gogliettino 2017]; 55 °C (chymotrypsin-like activity) [Gogliettino 2017]
Purification in Chionodraco hamatus: presence of glycerol and ATP are not essential for purification [Gogliettino 2017]

Protein in Solanum lycopersicum: variant Ibiza [Djebali 2008]
Substrates and products in Solanum lycopersicum: succinyl-Leu-Leu-Val-Tyr-7-amido-4-methylcoumarin + H2O -> ? (substrate for chymotrypsin-like activity of the 20S proteasome) [Djebali 2008]
Metals and ions in Solanum lycopersicum: Cd2+ (0.3 mM Cd2+ lead to a 1.6 and 2.3fold increase in the 20S proteasome activity after 3 and 10 days, respectively, in leaves, the chymotrypsin activity of the 20S proteasome is maximally increased only after 3 days of treatment with 0.03 mM and 0.3 mM Cd2+ (1.5 and 2.5fold, respectively), no major effect of Cd2+ on the chymotrypsin activity of the 20S proteasome is observed in roots or leaves of plant treated with low Cd2+ concentrations (0.0003 mM and 0.003 mM)) [Djebali 2008]
Inhibitors (-) in Solanum lycopersicum: lactacystin (0.01 mM) [Djebali 2008]; N-acetyl-leucyl-leucyl-norleucinal (MG132, 0.03 mM) [Djebali 2008]; PI 1 (0.03 mM) [Djebali 2008]
Source tissue in Solanum lycopersicum: leaf [Djebali 2008]; root [Djebali 2008]
Molecular weight in Solanum lycopersicum: 550000 Da (SDS-PAGE) [Djebali 2008]
Purification in Solanum lycopersicum: Hiload 16/60 Superdex 200 gel filtration [Djebali 2008]
Names used in Solanum lycopersicum: 20S proteasome [Djebali 2008]

Protein in Dicentrarchus labrax: studied in [Gogliettino 2017]
Substrates and products in Dicentrarchus labrax: succinyl-Leu-Leu-Val-Tyr-7-amido-4-methylcoumarin + H2O -> succinyl-Leu-Leu-Val-Tyr + 7-amino-4-methylcoumarin [Gogliettino 2017]
Inhibitors (-) in Dicentrarchus labrax: H2O2 (30% inhibition at 0.003 mM) [Gogliettino 2017]
Source tissue in Dicentrarchus labrax: erythrocyte [Gogliettino 2017]
Molecular weight in Dicentrarchus labrax: 2000000 Da (gel filtration) [Gogliettino 2017]
pH optimum in Dicentrarchus labrax: 8 (trypsin-like activity) [Gogliettino 2017]; 8 (post-glutamate peptide hydrolase activity) [Gogliettino 2017]; 8.5 (chymotrypsin-like activity) [Gogliettino 2017]
Temperature optimum in Dicentrarchus labrax: 55-60 °C [Gogliettino 2017]
Purification in Dicentrarchus labrax: presence of 10% glycerol required [Gogliettino 2017]

Protein in Phlebia radiata: studied in [Staszczak 2007]
Substrates and products in Phlebia radiata: benzyloxycarbonyl-GGR-7-amido-4-methylcoumarin + H2O -> ? (tryspin-like activity) [Staszczak 2007]; benzyloxycarbonyl-LLE-beta-naphthylamide + H2O -> ? (caspase-like activity) [Staszczak 2007]; succinyl-Leu-Leu-Val-Tyr-7-amido-4-methylcoumarin + H2O -> ? (chymotrypsin-like activity) [Staszczak 2007]
Cofactors in Phlebia radiata: ATP [Staszczak 2007]
Inhibitors (-) in Phlebia radiata: clasto-lactacystin beta-lactone (complete inhibition of the chymotrypsin-like activity at 0.01 mM, complete inhibition of the trypsin-like activity at 0.02 mM, and complete inhibition of caspase-activity of the 26S proteasome at 0.02 mM) [Staszczak 2007]; MG132 (31% residual chymotrypsin-like activity at 0.04 mM, 24% residual trypsin-like activity at 0.04 mM, and complete inhibition of caspase-activity of the 26S proteasome at 0.02 mM) [Staszczak 2007]
Source tissue in Phlebia radiata: mycelium [Staszczak 2007]
Names used in Phlebia radiata: 26S proteasome [Staszczak 2007]

Protein in Psophocarpus tetragonolobus: studied in [Usha 1999]
Reaction and mechanism in Psophocarpus tetragonolobus: cleavage of peptide bonds with very broad specificity (chymotrypsin-like, trypsin-like and V8 protease like activities) [Usha 1999]
Substrates and products in Psophocarpus tetragonolobus: succinyl-Leu-Leu-Val-Tyr-7-amido-4-methylcoumarin + H2O -> ? [Usha 1999]; t-butyloxycarbonyl-Leu-Arg-Arg-7-amido-4-methylcoumarin + H2O -> ? [Usha 1999]
Metals and ions in Psophocarpus tetragonolobus: Ca2+ (stimulates chymotrypsin-like activity) [Usha 1999]; Mg2+ (stimulates chymotrypsin-like activity) [Usha 1999]
Source tissue in Psophocarpus tetragonolobus: seed [Usha 1999]
Subunits in Psophocarpus tetragonolobus: around 15 subunits from 20000-115000, SDS-PAGE [Usha 1999]

Protein in Escherichia coli: studied in [Coux 1996, Kim 2011]
Cofactors in Escherichia coli: ATP (dependent on) [Kim 2011]
Function in Escherichia coli: structures of the 26S proteasome, e.g. the 19S subunits of 26S proteasome, including proteasomal ATPases, ubiquitin receptors, deubiquitinating enzymes and subunits that contain PCI domain, or the molecular structures of the barrel-shaped 20S protease core particle, 20S CP, detailed overview [Kim 2011]; physiological function (the 26S proteasome plays an essential role in the process of ATP-dependent protein degradation. The 26S proteasome is also involved in many non-proteolytic cellular activities, which are often mediated by subunits in its 19S regulatory complex. Unlike the entire 26S proteasome, the 20S CP performs a relative simple protease function and is biochemically very stable) [Kim 2011]
Subunits in Escherichia coli: three-dimensional structures of the 26S proteasome, e.g. the 19S subunits of 26S proteasome, including proteasomal ATPases, ubiquitin receptors, deubiquitinating enzymes and subunits that contain PCI domain, or the molecular structures of the barrel-shaped 20S protease core particle, detailed overview. Simple assembly process of the 20S proteasome. The 20S proteasome shows a hollow barrel-shaped structure with C2 symmetry composed of four stacked rings: two inner beta rings and two outer alpha rings [Kim 2011]
Crystal structure in Escherichia coli: purified 20S protease core, X-ray diffraction structure determination and analysis [Kim 2011]
Names used in Escherichia coli: 20S CP [Kim 2011]; 20S protease core [Kim 2011]

Protein in Mycobacterium tuberculosis: studied in [Kim 2011]
Cofactors in Mycobacterium tuberculosis: ATP (dependent on) [Kim 2011]
Function in Mycobacterium tuberculosis: structures of the 26S proteasome, e.g. the 19S subunits of 26S proteasome, including proteasomal ATPases, ubiquitin receptors, deubiquitinating enzymes and subunits that contain PCI domain, or the molecular structures of the barrel-shaped 20S protease core particle, 20S CP, detailed overview [Kim 2011]; physiological function (the 26S proteasome plays an essential role in the process of ATP-dependent protein degradation. The 26S proteasome is also involved in many non-proteolytic cellular activities, which are often mediated by subunits in its 19S regulatory complex. Unlike the entire 26S proteasome, the 20S CP performs a relative simple protease function and is biochemically very stable) [Kim 2011]
Subunits in Mycobacterium tuberculosis: three-dimensional structures of the 26S proteasome, e.g. the 19S subunits of 26S proteasome, including proteasomal ATPases, ubiquitin receptors, deubiquitinating enzymes and subunits that contain PCI domain, or the molecular structures of the barrel-shaped 20S protease core particle, detailed overview. Simple assembly process of the 20S proteasome. The 20S proteasome shows a hollow barrel-shaped structure with C2 symmetry composed of four stacked rings: two inner beta rings and two outer alpha rings [Kim 2011]
Crystal structure in Mycobacterium tuberculosis: purified 20S protease core, X-ray diffraction structure determination and analysis [Kim 2011]
Names used in Mycobacterium tuberculosis: 20S CP [Kim 2011]; 20S protease core [Kim 2011]

Protein in Homarus gammarus: studied in [Goetze 2011]
Inhibitors (-) in Homarus gammarus: epoxomicin (inhibition of the protease activities of the of the 20S- and 26S proteasome in all larvaeal stages, overview) [Goetze 2011]; PA28 (inhibition of the protease activities of the of the 20S- and 26S proteasome in all larvaeal stages, overview) [Goetze 2011]
Source tissue in Homarus gammarus: claw muscle (trypsin-like, the chymotrypsin-like, and the peptidyl-glutamyl peptide hydrolase activity of the 20S proteasome increase distinctly from freshly hatched larvae to pre-molt Z1. During the Z2 stage, the activities are highest in the post-molt animals, decrease in the inter-molt animals, and increase again in the pre-molt animals. A similar but less distinct trend is evident in the Z3 stages. In the juveniles, the proteasomal activities decrease toward the lowest values. A similar pattern is present for the chymotrypsin-like activity of the 26S proteasome) [Goetze 2011]; larva (of all three zoea stages Z1-Z3, as well as the first juvenile stage J1) [Goetze 2011]; not in gastric fluid [Goetze 2011]
pH optimum in Homarus gammarus: 8 (assay at) [Goetze 2011]
Temperature optimum in Homarus gammarus: 37 °C (assay at) [Goetze 2011]

Protein in Spodoptera frugiperda: A0A2H1WB52 [Kravchuk 2019]
Activators (+) in Spodoptera frugiperda: PA200 (activator protein) [Kravchuk 2019]; PA28 (activator protein) [Kravchuk 2019]
Function in Spodoptera frugiperda: physiological function (the 19S regulatory particle in 26S proteasomes performs stepwise substrate unfolding and opens the chamber gate in an ATP-dependent manner. Spontaneous dissociation of the regulatory particle in isolated 26S proteasomes leaves core particles with different gate sizes related presumably to different stages in the gate opening) [Kravchuk 2019]
Subunits in Spodoptera frugiperda: presence of 7 alpha-type and 7 beta-type subunits in the 20S complex [Kravchuk 2019]
Crystal structure in Spodoptera frugiperda: the 20S proteasome core particle forms stable complexes with one or two dimers of assembly chaperones PAC1-PAC2 and activators PA28gamma, PA200 in Spodoptera frugiperda Sf9 cells. Spontaneous detachment of 19S RP from isolated 26S proteasomes leaves core particles at different stages in the gate opening [Kravchuk 2019]
Purification in Spodoptera frugiperda: several forms of 20S proteasomes from extracts of Spodoptera frugiperda (Sf9) cells are separated using electrophoresis in a native polyacrylamide gel [Kravchuk 2019]
Names used in Spodoptera frugiperda: SFRICE_003436 [Kravchuk 2019]

Protein in Hepatitis B virus: studied in [Hu 1999]
Substrates and products in Hepatitis B virus: hepatitis B virus X protein + H2O -> ? [Hu 1999]; Leu-Arg-Arg + H2O -> ? [Hu 1999]; Leu-Leu-Glu + H2O -> ? [Hu 1999]; Leu-Leu-Val-Tyr + H2O -> ? [Hu 1999]
Inhibitors (-) in Hepatitis B virus: hepatitis B virus X protein [Hu 1999]
Cloning in Hepatitis B virus: expressed in Hep-G2 cells [Hu 1999]

Protein in Capsicum annuum: cv. Bugang [Lee 2006]
Natural substrates and products in Capsicum annuum: the tobacco mosaic virus-induced RNP7 subunit may be involved in programmed cell death [Lee 2006]
Localisation in Capsicum annuum: nucleus (the 26S proteasome subunit RPN7 is localized in the nucleus) [Lee 2006]
Source tissue in Capsicum annuum: leaf (tobacco mosaic virus-induced and salicylic acid-treated) [Lee 2006]
Subunits in Capsicum annuum: the tobacco mosaic virus-induced RNP7 subunit may be involved in programmed cell death [Lee 2006]
Names used in Capsicum annuum: 26S proteasome [Lee 2006]

Protein in Ceratitis capitata: a5 (Q8I7N8) (fragment) [Verras 2008]
Substrates and products in Ceratitis capitata: succinyl-Leu-Leu-Val-Tyr-7-amido-4-methylcoumarin + H2O -> ? [Verras 2008]
Molecular weight in Ceratitis capitata: 26400 Da (alpha5 subunit, predicted from amino acid sequence) [Verras 2008]
pI in Ceratitis capitata: 4.75 (alpha5 subunit, predicted from amino acid sequence) [Verras 2008]
Names used in Ceratitis capitata: 20S proteasome [Verras 2008]; PSMA5 (alpha5 subunit of the 20S proteasome) [Verras 2008]

Protein in Schistosoma mansoni: studied in [Castro-Borges 2007]
Activators (+) in Schistosoma mansoni: SDS (increased activity in the presence of 0.02% SDS) [Castro-Borges 2007]
Subunits in Schistosoma mansoni: on 1-D SDS-PAGE five to seven bands of molecular weight range 20 to 30 kDa that prove to be entirely proteasome subunits, when the constituents are separated by 2-D SDS-PAGE, an unexpectedly large number of subunits is observed with at least 46 spots present versus an absolute minimum of 14 possible for a 20S core [Castro-Borges 2007]
pI in Schistosoma mansoni: 4.5-7 (subunits show pI-values from 4.5 to 7.0 by isoelectric focusing) [Castro-Borges 2007]
Purification in Schistosoma mansoni: ammonium sulfate precipitation, Q-Sepharose column chromatography, CHTII hydroxyapatite column chromatography, and phenyl-Sepharose column chromatograpyh [Castro-Borges 2007]
Names used in Schistosoma mansoni: 20S proteasome [Castro-Borges 2007]

Protein in Petunia integrifolia subsp. inflata: studied in [Hua 2008]
Substrates and products in Petunia integrifolia subsp. inflata: S-RNase + H2O -> ? (S-RNase is ubiquitinated and degraded by the 26S proteasome) [Hua 2008]
Inhibitors (-) in Petunia integrifolia subsp. inflata: MG132 [Hua 2008]
Source tissue in Petunia integrifolia subsp. inflata: pollen tube [Hua 2008]
Names used in Petunia integrifolia subsp. inflata: 26S proteasome [Hua 2008]

Protein in Trichoderma reesei: strain RutC-30 [Kautto 2009]
Substrates and products in Trichoderma reesei: the purified proteasome, comprising 102 distinct proteins, shows high chymotrypsin-like activity, mass spectrometry and protein identifications, overview [Kautto 2009]
Source tissue in Trichoderma reesei: mycelium [Kautto 2009]
Purification in Trichoderma reesei: fungal 26S proteasome, comprising 102 distinct proteins, by anion exchange chromatography and gel filtration, method optimization, mass spectrometry and protein identifications, overview [Kautto 2009]
Names used in Trichoderma reesei: 26S proteasome [Kautto 2009]

Protein in Mus musculus C57BL/6: eight-week-old female mice [Zheng 2010]
Substrates and products in Mus musculus C57BL/6: Boc-Leu-Arg-Arg-7-amido-4-methylcoumarin + H2O -> ? (for trypsin-like activity) [Zheng 2010]; Suc-Leu-Leu-Val-Tyr-7-amido-4-methylcoumarin + H2O -> ? (for chymotrypsin-like activity) [Zheng 2010]; Z-Leu-Leu-Glu-7-amido-4-methylcoumarin + H2O -> Z-Leu-Leu-Glu + 7-amino-4-methylcoumarin (for caspase-like activity) [Zheng 2010]; Z-Leu-Leu-Val-Tyr-7-amido-4-methylcoumarin + H2O -> Z-Leu-Leu-Val-Tyr + 7-amino-4-methylcoumarin (for calpain-like activity) [Zheng 2010]

References:
[Haire 1995] Haire, M.F.; Clark, J.J.; Jones, M.E.E.; Hendil, K.B.; Schwartz, L.M.; Mykles, D.L. The multicatalytic proteinase (proteasome) of the hawkmoth, Manduca sexta: Catalytic properties and immunological comparison with the lobster enzyme complex (1995), Arch. Biochem. Biophys., 318, 15-24.
[Fujinami 1994] Fujinami, K.; Tanahashi, N.; Tanaka, K.; Ichihara, A.; Cejka, Z.; Baumeister, W.; Miyawaki, M.; Sato, T.; Nakagawa, H. Purification and characterization of the 26S proteasome from spinach leaves (1994), J. Biol. Chem., 269, 25905-25910.
[Ozaki 1992] Ozaki, M.; Fujinami, K.; Tanaka, K.; Amemiya, Y.; Sato, T.; Ogura, N.; Nakagawa, H. Purification and initial characterization of the proteasome from the higher plant Spinacia oleracea (1992), J. Biol. Chem., 267, 21678-21684.
[Usha 1999] Usha, R.; Singh, M. Purification of a multicatalytic protease complex from developing winged bean seeds by indirect immunoaffinity chromatography (1999), Protein Expr. Purif., 15, 48-56.
[Tamura 1995] Tamura, T.; Nagy, I.; Lupas, A.; Lottspeich, F.; Cejka, Z.; Schoofs, G.; Tanaka, K.; De Mot, R.; Baumeister, W. The first characterization of a eubacterial proteasome: The 20S complex of Rhodococcus (1995), Curr. Biol., 5, 766-774.
[Hu 1999] Hu, Z.; Zhang, Z.; Doo, E.; Coux, O.; Goldberg, A.L.; Liang, T.J. Hepatitis B virus X protein is both a substrate and a potential inhibitor of the proteasome complex (1999), J. Virol., 73, 7231-7240.
[Coux 1996] Coux, O.; Tanaka, K.; Goldberg, A.L. Structure and functions of the 20S and 26S proteasomes (1996), Annu. Rev. Biochem., 65, 801-847.
[Gerards 1998] Gerards, W.L.H.; de Jong, W.W.; Boelens, W.; Bloemendal, H. Structure and assembly of the 20S proteasome (1998), Cell. Mol. Life Sci., 54, 253-262.
[Ito 1997] Ito, N.; Tomizawa, K.; Tanaka, K.; Matsui, M.; Kendrick, R.E.; Sato, T.; Nakagawa, H. Characterization of 26S proteasome alpha- and beta-type and ATPase subunits from spinach and their expression during early stages of seedling development (1997), Plant Mol. Biol., 34, 307-316.
[Fernandez Murray 2000] Fernandez Murray, P.; Biscoglio, M.J.; Passeron, S. Purification and characterization of Candida albicans 20S proteasome. Identification of 4 proteasomal subunits (2000), Arch. Biochem. Biophys., 375, 211-219.
[Frankenberg 2001] Frankenberg, R.J.; Hsu, T.S.; Yakota, H.; Kim, R.; Clark, D.S. Chemical denaturation and elevated folding temperatures are required for wild-type activity and stability of recombinant Methanococcus jannaschii 20S proteasome (2001), Protein Sci., 10, 1887-1896.
[Lee 2006] Lee, B.J.; Kwon, S.J.; Kim, S.K.; Kim, K.J.; Park, C.J.; Kim, Y.J.; Park, O.K.; Paek, K.H. Functional study of hot pepper 26S proteasome subunit RPN7 induced by Tobacco mosaic virus from nuclear proteome analysis (2006), Biochem. Biophys. Res. Commun., 351, 405-411.
[Malik 2004] Malik, M.N.; Spivack, W.D.; Sheikh, A.M.; Fenko, M.D. The 26S proteasome in garlic (Allium sativum): purification and partial characterization (2004), J. Agric. Food Chem., 52, 3350-3355.
[Verras 2008] Verras, M.; Gourzi, P.; Kalosaka, K.; Zacharopoulou, A.; Mintzas, A.C. cDNA cloning, characterization, and developmental expression of the 20S proteasome alpha5 subunit in the Mediterranean fruit fly Ceratitis capitata (2008), Arch. Insect Biochem. Physiol., 67, 120-129.
[Staszczak 2007] Staszczak, M. The 26S proteasome of the lignin-degrading basidiomycete Phlebia radiata (2007), Enzyme Microb. Technol., 40, 347-353.
[Hua 2008] Hua, Z.; Kao, T.H. Identification of major lysine residues of S(3)-RNase of Petunia inflata involved in ubiquitin-26S proteasome-mediated degradation in vitro (2008), Plant J., 54, 1094-1104.
[Djebali 2008] Djebali, W.; Gallusci, P.; Polge, C.; Boulila, L.; Galtier, N.; Raymond, P.; Chaibi, W.; Brouquisse, R. Modifications in endopeptidase and 20S proteasome expression and activities in cadmium treated tomato (Solanum lycopersicum L.) plants (2008), Planta, 227, 625-639.
[Castro-Borges 2007] Castro-Borges, W.; Cartwright, J.; Ashton, P.D.; Braschi, S.; Guerra Sa, R.; Rodrigues, V.; Wilson, R.A.; Curwen, R.S. The 20S proteasome of Schistosoma mansoni: a proteomic analysis (2007), Proteomics, 7, 1065-1075.
[Kautto 2009] Kautto, L.; Grinyer, J.; Birch, D.; Kapur, A.; Baker, M.; Traini, M.; Bergquist, P.; Nevalainen, H. Rapid purification method for the 26S proteasome from the filamentous fungus Trichoderma reesei (2009), Protein Expr. Purif., 67, 156-163.
[Kim 2011] Kim, H.M.; Yu, Y.; Cheng, Y. Structure characterization of the 26S proteasome (2011), Biochim. Biophys. Acta, 1809, 67-79.
[Goetze 2011] Goetze, S.; Saborowski, R. Proteasomal activities in the claw muscle tissue of European lobster, Homarus gammarus, during larval development (2011), J. Comp. Physiol. B, 181, 861-871.
[Zheng 2010] Zheng, J.; Bizzozero, O.A. Reduced proteasomal activity contributes to the accumulation of carbonylated proteins in chronic experimental autoimmune encephalomyelitis (2010), J. Neurochem., 115, 1556-1567.
[Kravchuk 2019] Kravchuk, O.; Lyupina, Y.; Erokhov, P.; Finoshin, A.; Adameyko, K.; Mishyna, M.; Moiseenko, A.; Sokolova, O.; Orlova, O.; Beljelarskaya, S.; Serebryakova, M.; Indeykina, M.; Bugrova, A.; Kononikhin, A.; Mikhailov, V. Characterization of the 20S proteasome of the lepidopteran, Spodoptera frugiperda (2019), Biochim. Biophys. Acta, 1867, 840-853 .
[Gogliettino 2017] Gogliettino, M.; Cocca, E.; Fusco, C.; Agrillo, B.; Riccio, A.; Balestrieri, M.; Facchiano, A.; Pepe, A.; Palmieri, G. Unusual antioxidant properties of 26S proteasome isolated from cold-adapted organisms (2017), Int. J. Mol. Sci., 18, 1605 .